# signalosome complex
Organism: Saccharomyces cerevisiae S288C
Source: CYC2008 curated catalogue

Subunits:
1. CSI1
2. CSN12
3. CSN9
4. PCI8
5. RRI1
6. RRI2

Method: Co-purification, Two-hybrid
References: PMID 12672462